Possible Homo sapiens genes, matched automatically to the figure's text: RB1, FADD, FAS, BID, BAX

Caption: Death receptor–mediated signaling pathway of ginsenoside in relieving MC apoptosis. FasL, Fas ligand; FADD, Fas-associated death domain protein; DISC, death-induced signal complex; tBid, truncated Bid; cyt-C, cytochrome C.
Paper: Inhibition of Myocardial Cell Apoptosis Is Important Mechanism for Ginsenoside in the Limitation of Myocardial Ischemia/Reperfusion Injury. Zhihan Chen, et al. Front Pharmacol. 2022;13:806216. PMC8921549, F3
Pathway figure: Inhibition of Myocardial Cell Apoptosis Is Important Mechanism for Ginsenoside in the Limitation of Myocardial Ischemia/Reperfusion Injury
